IRS2: pathway-derived functional interactions
Reactome functional interaction network. Organism: Homo sapiens.

IRS2 acts on [activation, same complex, shared input] PIK3CA, PIK3R1.
IRS2 acts on [catalysis] HRAS, KRAS, NRAS.
IRS2 is acted on by [activation, catalysis, same complex, shared input] JAK2.
IRS2 is acted on by [activation, same complex, shared input] EPO, IGF1, IGF1R.
IRS2 is acted on by [activation, same complex] EPOR.
IRS2 is acted on by [activation] IL1RAP, IL1RL1, IL33, IRAK1, IRAK4, IRS1, MYD88, TRAF6.
IRS2 is acted on by [catalysis, same complex, shared input] IL2RA, IL2RB, IL4R.
IRS2 is acted on by [catalysis] CXCL8, CXCR1, CXCR2, GH1, GH2, GHR, IL10RA, IL11RA, IL12RB1, IL12RB2, IL13RA1, IL13RA2, IL15, IL20RA, IL21, IL23A, IL3RA, IL5RA, IL6ST, MAPK3.
IRS2 is functionally linked, without direction, to [same complex, same reaction, shared input] GAB1, GDNF, GFRA1, GRB2, RET, SHC1.
IRS2 is functionally linked, without direction, to [same complex, shared input] ARTN, CRKL, FES, GFRA2, GFRA3, GFRA4, IGF2, IL2, IL2RG, IL4, IL7, IL7R, INPP5D, JAK1, JAK3, LCK, LEP, LEPR, NGF, NRTN, NTRK1, PIK3CB, PIK3CD, PIK3CG, PIK3R2, PIK3R5, PLCG1, PLCG2, PSPN, RAPGEF1, SH2B1, SOS1, STAT5A, STAT5B, VAV1.
IRS2 is functionally linked, without direction, to [same complex] CRK, LYN.
IRS2 is functionally linked, without direction, to [same reaction] ELE1-RET.
IRS2 is inhibited by (-) [inhibition, same complex, shared input] INS, INSR.
IRS2 is inhibited by (-) [inhibition] GRB10.